Organism: Caulobacter vibrioides (strain NA1000 / CB15N) (Caulobacter crescentus)

Member: Ubiquinone/menaquinone biosynthesis C-methyltransferase UbiE, gene ubiE (CCNA_03823), UniProt B8GVY5, EC 2.1.1.163, 2.1.1.201
  a 2-demethylmenaquinol + S-adenosyl-L-methionine = a menaquinol + S-adenosyl-L-homocysteine + H(+) [RHEA:42640]
  a 2-methoxy-6-(all-trans-polyprenyl)benzene-1,4-diol + S-adenosyl-L-methionine = a 5-methoxy-2-methyl-3-(all-trans-polyprenyl)benzene-1,4-diol + S-adenosyl-L-homocysteine + H(+) [RHEA:28286]
  Evidence for the pathway: by sequence model
Member: Ubiquinone biosynthesis O-methyltransferase, gene ubiG (CCNA_00883), UniProt B8H209, EC 2.1.1.222, 2.1.1.64
  a 3-demethylubiquinol + S-adenosyl-L-methionine = a ubiquinol + S-adenosyl-L-homocysteine + H(+) [RHEA:44380]
  a 3-(all-trans-polyprenyl)benzene-1,2-diol + S-adenosyl-L-methionine = a 2-methoxy-6-(all-trans-polyprenyl)phenol + S-adenosyl-L-homocysteine + H(+) [RHEA:31411]
  Function: O-methyltransferase that catalyzes the 2 O-methylation steps in the ubiquinone biosynthetic pathway.
  Evidence for the pathway: by sequence model

Pathway: ubiquinone biosynthesis (cofactor biosynthesis) in Caulobacter vibrioides (strain NA1000 / CB15N) (Caulobacter crescentus).
